MNXR109770: mannitol:oxygen oxidoreductase (cyclizing)

Reaction: D-mannitol (MNXM1104590) + O2 (MNXM735438) = D-mannose (MNXM1364107) + H2O2 (MNXM732620)
Mass and charge balanced.
Compounds:
- D-mannitol (MNXM1104590; chebi:16899), C6H14O6, charge 0, SMILES OC[C@@H](O)[C@@H](O)[C@H](O)[C@H](O)CO
- O2 (MNXM735438; chebi:15379), O2, charge 0, SMILES O=O
- D-mannose (MNXM1364107; chebi:4208), C6H12O6, charge 0, SMILES OC[C@H]1OC(O)[C@@H](O)[C@@H](O)[C@@H]1O
- H2O2 (MNXM732620; chebi:16240), H2O2, charge 0, SMILES [H]OO[H]
EC numbers: 1.1.3.40 (D-mannitol oxidase)

The same reaction in each source database:
- KEGG R05698 (mannitol:oxygen oxidoreductase (cyclizing)): Mannitol + Oxygen <=> D-Mannose + Hydrogen peroxide
- Rhea 18513: D-mannitol + O2 = D-mannose + H2O2
- ModelSEED rxn03968 (Mannitol:oxygen oxidoreductase (cyclizing); R05698): O2 + D-Mannitol = H2O2 + D-Mannose
